saponin biosynthesis III (MetaCyc pathway; reactions matched in BKMS-react)

-  (EC 1.14.14): oleanolate + reduced [NADPH-hemoprotein reductase] + dioxygen = gypsogenate + oxidized [NADPH-hemoprotein reductase] + H2O + H+
   note: This reaction is catalyzed by the cytochrome P-450 CYP72A68v2 |CITS: [25951908]|.; natural substrates, generic, protein
   ids: MetaCyc RXN-19691
-  (EC 2.4.1): UDP-alpha-D-glucose + gypsogenin = gypsogenin-28-beta-D-glucoside + UDP
   note: natural substrates
   ids: MetaCyc RXN-9012
-  (EC 2.4.1): UDP-alpha-D-glucose + gypsogenate = gypsogenate-28-beta-D-glucoside + UDP
   note: natural substrates
   ids: MetaCyc RXN-9013
-  (EC 2.4.1): UDP-alpha-D-glucose + 16-alpha-hydroxygypsogenate = 16-alpha-hydroxygypsogenate-28-beta-D-glucoside + UDP
   note: natural substrates
   ids: MetaCyc RXN-9014
Gene names in square brackets are Swiss-Prot proteins with that EC number.